Vaticanol B
Mus musculus, Comparative Toxicogenomics Database, MeSH C522219

Interactions in context:
- Vaticanol B inhibits the reaction [Thapsigargin results in increased expression of DDIT3 protein] (PMID 17475668)
- Vaticanol B inhibits the reaction [Lipopolysaccharides affects the localization of HSP90B1 protein] (PMID 17475668)
- Vaticanol B inhibits the reaction [Lipopolysaccharides affects the localization of HSPA5 protein] (PMID 17475668)
- Vaticanol B inhibits the reaction [Thapsigargin results in increased expression of HSPA5 protein] (PMID 17475668)
- Vaticanol B inhibits the reaction [Lipopolysaccharides results in increased expression of NOS2 protein] (PMID 17475668)
- Vaticanol B inhibits the reaction [Lipopolysaccharides affects the localization of PDIA2 protein] (PMID 17475668)
- Vaticanol B inhibits the reaction [Lipopolysaccharides results in increased expression of PTGS2 protein] (PMID 17475668)
- Vaticanol B inhibits the reaction [Lipopolysaccharides results in increased expression of and results in increased secretion of TNF protein] (PMID 17475668)
